ENO1: pathway-derived functional interactions
Reactome functional interaction network. Organism: Homo sapiens.

- ENO1 inhibits (-) and is acted on by [activation, inhibition] NOTCH1, YY1.
- ENO1 is acted on by [expression control] BCL3, E2F6, FOSL1, HIF1A, MAX, MYC, SMARCA4, TAF1.
- ENO1 is functionally linked, without direction, to [same reaction] MYCBP.